A mathematical model

Component parameters
  values: theta_NHE3 = 0, theta_Vtype = 0, theta_NaK = 0, theta_NBC = 0, theta_NH4 = 0, theta_hyd_pt = 0, theta_hyd_ec = 0, theta_hyd_if = 0, theta_hyd_cb = 0, theta_amn_pt = 0, theta_amn_ec = 0, theta_phs_pt = 0, theta_diff_Na = 0, theta_diff_HCO3 = 0, theta_diff_K = 0, theta_diff_NH3 = 0, theta_diff_CO2_apical = 0, theta_diff_CO2_basal = 0, theta_diff_CO2_vessel = 0, F = 96485 C per mol, pK_HCO3 = 6.1, pK_HPO4 = 6.8, pK_NH3 = 9.15, D_Na = 0.58 cm per s, D_K = 5e-07 cm per s, D_Cl = 9.1e-05 cm per s, D_HCO3 = 2e-08 cm per s, D_H2CO2 = 0.1 cm per s, D_H2CO3 = 0.00128 cm per s, D_CO2 = 0.15 cm per s, D_NH3 = 0.062 cm per s, s_CO2 = 0.03 mM per mmHg, p_CO2 = 50 mmHg, J_pt_H = 0 umol per s per cm2, J_pt_HCO3 = 0 umol per s per cm2, J_pt_Na = 0 umol per s per cm2, J_ec_NH4 = 0 umol per s per cm2, J_cb_K = 0 umol per s per cm2, J_cb_Na = 0 umol per s per cm2, J_cb_H = 0 umol per s per cm2, J_cb_HCO3 = 0 umol per s per cm2
Component renal_proximal_tubule
  values: pH_pt = 7.306, Na_pt = 140 mM, K_pt = 4.9 mM, Cl_pt = 113.2 mM, HCO3_pt = 24 mM, H2CO3_pt = 0.00441 mM, CO2_pt = 1.5 mM, HPO4_pt = 2.97 mM, H2PO4_pt = 0.93 mM, urea_pt = 5 mM, NH3_pt = 0.00282 mM, NH4_pt = 0.2 mM, HCO2_pt = 1 mM, H2CO2_pt = 0.000285 mM, glucose_pt = 5 mM
  H_pt = {1000 if pH_pt < 0; 1000 * 10^(-pH_pt) if pH_pt >= 0}
  d(Na_pt)/dtime = J_pt_Na + theta_NHE3 * J_NHE3_Na
  d(HPO4_pt)/dtime = theta_phs_pt * J_phs_pt
  d(H2PO4_pt)/dtime = (-theta_phs_pt) * J_phs_pt
  d(NH4_pt)/dtime = theta_NHE3 * J_NHE3_NH4 - theta_amn_pt * J_amn_pt
  d(NH3_pt)/dtime = (-theta_diff_NH3) * J_diff_NH3 + theta_amn_pt * J_amn_pt
  alpha_NH3 = H_pt / (H_pt + 1000 * 10^(-pK_NH3))
  beta_CO2 = ln(10) * HCO3_pt
  d(CO2_pt)/dtime = theta_diff_CO2_apical * J_diff_CO2_apical - theta_hyd_pt * J_hyd_pt
  d(HCO3_pt)/dtime = J_pt_HCO3 + theta_hyd_pt * J_hyd_pt
  d(pH_pt)/dtime = (-(J_pt_H + theta_NHE3 * J_NHE3_H + theta_Vtype * J_Vtype_H + theta_hyd_pt * J_hyd_pt + theta_amn_pt * J_amn_pt + theta_phs_pt * J_phs_pt)) / beta_CO2
Component renal_epithelial_cell
  values: pH_ec = 7.329, Na_ec = 19.6 mM, K_ec = 138.1 mM, Cl_ec = 16.3 mM, HCO3_ec = 25 mM, H2CO3_ec = 0.00436 mM, CO2_ec = 1.49 mM, HPO4_ec = 8.5 mM, H2PO4_ec = 2.52 mM, urea_ec = 4.96 mM, NH3_ec = 0.00348 mM, NH4_ec = 0.23 mM, HCO2_ec = 0.52 mM, H2CO2_ec = 9.1e-05 mM, glucose_ec = 15.1 mM, J_NaK_max = 0.0108 umol per s per cm2, g_Na = 100 mS per cm2, g_K = 100 mS per cm2
  H_ec = {1000 if pH_ec < 0; 1000 * 10^(-pH_ec) if pH_ec >= 0}
  beta_CO2 = ln(10) * HCO3_ec
  V_m = (theta_NBC * g_NBC * E_NBC - theta_NaK * I_NaK) / (g_Na + g_K + theta_NBC * g_NBC)
  d(Na_ec)/dtime = (-theta_NHE3) * J_NHE3_Na - theta_NaK * 3 * J_NaK_Na - theta_NBC * J_NBC_Na
  d(NH3_ec)/dtime = theta_diff_NH3 * J_diff_NH3 + theta_amn_ec * J_amn_ec
  d(NH4_ec)/dtime = (-theta_NHE3) * J_NHE3_NH4 - theta_amn_ec * J_amn_ec + J_ec_NH4
  d(K_ec)/dtime = theta_NaK * 2 * J_NaK_K
  d(CO2_ec)/dtime = theta_diff_CO2_apical * J_diff_CO2_apical + theta_diff_CO2_basal * J_diff_CO2_basal
  d(HCO3_ec)/dtime = theta_hyd_ec * J_hyd_ec
  d(pH_ec)/dtime = (theta_NHE3 * J_NHE3_H + theta_Vtype * J_Vtype_H - theta_NBC * J_NBC_HCO3 - theta_amn_ec * J_amn_ec) / beta_CO2
Component renal_interstitial_fluid
  values: pH_if = 7.339, Na_if = 140.3 mM, K_if = 4.66 mM, Cl_if = 112 mM, HCO3_if = 25.6 mM, H2CO3_if = 0.00436 mM, CO2_if = 1.49 mM, HPO4_if = 2.98 mM, H2PO4_if = 0.86 mM, urea_if = 4.91 mM, NH3_if = 0.0027 mM, NH4_if = 0.18 mM, HCO2_if = 0.77 mM, H2CO2_if = 0.000204 mM, glucose_if = 7.79 mM
  H_if = {1000 if pH_if < 0; 1000 * 10^(-pH_if) if pH_if >= 0}
  beta_CO2 = ln(10) * HCO3_if
  d(Na_if)/dtime = theta_NBC * J_NBC_Na + theta_NaK * 3 * J_NaK_Na + theta_diff_Na * J_diff_Na
  d(K_if)/dtime = theta_diff_K * J_diff_K - theta_NaK * 2 * J_NaK_K
  d(CO2_if)/dtime = (-theta_diff_CO2_basal) * J_diff_CO2_basal + theta_diff_CO2_vessel * J_diff_CO2_vessel
  d(HCO3_if)/dtime = theta_hyd_if * J_hyd_if
  d(pH_if)/dtime = (theta_NBC * J_NBC_HCO3 + theta_diff_HCO3 * J_diff_HCO3) / beta_CO2
Component peritubular_capillary_blood
  values: pH_cb = 7.306, Na_cb = 140 mM, K_cb = 4.9 mM, Cl_cb = 113.2 mM, HCO3_cb = 24 mM, H2CO3_cb = 0.00441 mM, CO2_cb = 1.5 mM, HPO4_cb = 2.97 mM, H2PO4_cb = 0.93 mM, urea_cb = 5 mM, NH3_cb = 0.00282 mM, NH4_cb = 0.2 mM, HCO2_cb = 1 mM, H2CO2_cb = 0.000285 mM, glucose_cb = 5 mM
  H_cb = {1000 if pH_cb < 0; 1000 * 10^(-pH_cb) if pH_cb >= 0}
  beta_CO2 = ln(10) * HCO3_cb
  d(Na_cb)/dtime = -J_cb_Na - theta_diff_Na * J_diff_Na
  d(K_cb)/dtime = -J_cb_K - theta_diff_K * J_diff_K
  d(CO2_cb)/dtime = (-theta_diff_CO2_vessel) * J_diff_CO2_vessel
  d(HCO3_cb)/dtime = theta_hyd_cb * J_hyd_cb
  d(pH_cb)/dtime = (J_cb_H - J_cb_HCO3 - theta_diff_HCO3 * J_diff_HCO3) / beta_CO2

This is acid_base (CellML model, repository Biosimulant/models).

Publication: PMID 7658195

Na/H antiporter ion transport kidney proximal tubule renal